Pathway figure: The Role of Nitroglycerin and Other Nitrogen Oxides in Cardiovascular Therapeutics
Paper: The Role of Nitroglycerin and Other Nitrogen Oxides in Cardiovascular Therapeutics. Sanjay Divakaran, et al. J Am Coll Cardiol. ;70(19):2393-2410. PMC5687289, F4

Caption: Organic nitrates must undergo biotransformation to release a vasoactive molecule via one of two pathways: a high potency pathway mediated by ALDH-2, or a low potency pathway mediated by other enzymes or low-molecular-weight reductants. The high potency pathway is important at clinically relevant nitroglycerin concentrations (< 1 μM) and is localized to the mitochondria. The mitochondrial isoform of aldehyde dehydrogenase, ALDH-2, was found to be a key enzyme in the biotransformation of nitroglycerin via this pathway as it generates inorganic nitrite (NO2−) and 1,2-glyceryl dinitrate from nitroglycerin. There are three proposed mechanisms for the release of the vasoactive molecule via this pathway: nitrogen oxide(s) is(are) formed via reduction of inorganic nitrite; nitric oxide is formed directly in response to interaction with ALDH-2; and inorganic nitrite released from mitochondria may be reduced by xanthine oxidase in the cytoplasm to form NO. The low potency pathway is important at suprapharmacological nitroglycerin concentrations (> 1 μM), is found in the smooth endoplasmic reticulum, and leads to formation of measurable amounts of NO in vascular tissues. In this pathway, nitroglycerin is biotransformed by proteins such as deoxyhemoglobin, deoxymyoglobin, cytrochrome P450, xanthine oxidase, glutathione-S-transferase, glyceraldehyde-3-phosphate dehydrogenase, or other ALDH isoforms; and by low-molecular-weight reductants such as cysteine, N-acetyl-cysteine, thiosalicylic acid, and ascorbate. GTN, glyceryl trinitrate (nitroglycerin); PETN, pentaerythrityl tetranitrate; ALDH2, aldehyde dehydrogenase-2; NO2−, inorganic nitrite; H+, hydrogen ion; Cyt Ox, cytochrome c oxidase; XO, xanthine oxidase; NOx, nitrogen oxides; ·NO, nitric oxide; PETriN, pentaerythrityl trinitrate; GDN, 1,2-glyceryl dinitrate; PEDN, pentaerythrityl dinitrate; sGC, soluble gyanylyl cyclase; cGMP, cyclic guanosine monophosphate; cGK-I, cyclic guanosine monophosphate-dependent protein kinase I; ISDN, isosorbide dinitrate; ISDM, isosorbide mononitrate; P450, cytochrome P450 enzyme(s); GMN, 1,2-glyceryl mononitrate; PEMN, pentaerythrityl mononitrate. Reproduced with permission from Munzel, T., Daiber, A. Pharmacology of Nitrovasodilators. In: Bryan, N., and Loscalzo, J., editors. Nitrite and Nitrate in Human Health and Disease. 2nd Ed., New York, Humana Press, 2017.
